# CNTFR+IL6ST
Organism: Homo sapiens

Ligands in cell-cell communication lists:
- CLCF1+CRLF1: listed by ICELLNET (via LIANA), ICELLNET v2, LIANA consensus; Cytokine: type 1; PMID 7852997
- CNTF (Ciliary neurotrophic factor): listed by ICELLNET (via LIANA), LIANA consensus